lycium barbarum polysaccharide
Rattus norvegicus, Comparative Toxicogenomics Database, MeSH C500223

Lycium barbarum polysaccharide results in increased expression of protein:
- Gpx1, Sod1, Sod2 (PMID 23743330)

Lycium barbarum polysaccharide results in decreased expression of protein:
- Icam1, Tnf (PMID 23743330)

Lycium barbarum polysaccharide results in decreased expression of protein modified form:
- Rela (PMID 23743330)

Interactions in context:
- lycium barbarum polysaccharide inhibits the reaction [[nonylphenol co-treated with octylphenol] affects the expression of and results in increased activity of ACHE protein] (PMID 38642822)
- lycium barbarum polysaccharide inhibits the reaction [Sodium Hydroxide results in increased expression of ACTA2 protein] (PMID 38202631)
- lycium barbarum polysaccharide inhibits the reaction [[nonylphenol co-treated with octylphenol] results in decreased phosphorylation of BDNF protein] (PMID 38642822)
- lycium barbarum polysaccharide inhibits the reaction [2,4-Dichlorophenoxyacetic Acid results in decreased expression of BECN1 protein] (PMID 34464015)
- lycium barbarum polysaccharide inhibits the reaction [2,4-Dichlorophenoxyacetic Acid results in increased cleavage of CASP1 protein] (PMID 34464015)
- lycium barbarum polysaccharide inhibits the reaction [2,4-Dichlorophenoxyacetic Acid results in increased expression of CASP3 protein] (PMID 36214342)
- lycium barbarum polysaccharide inhibits the reaction [2,4-Dichlorophenoxyacetic Acid results in increased expression of CASP3 protein modified form] (PMID 36214342)
- lycium barbarum polysaccharide inhibits the reaction [Sodium Hydroxide results in increased expression of CASP3 mRNA] (PMID 38202631)
- lycium barbarum polysaccharide inhibits the reaction [2,4-Dichlorophenoxyacetic Acid results in increased expression of CASP8 protein] (PMID 36214342)
- lycium barbarum polysaccharide inhibits the reaction [2,4-Dichlorophenoxyacetic Acid results in increased expression of CASP8 protein modified form] (PMID 36214342)
- lycium barbarum polysaccharide results in increased expression of and results in increased activity of CAT protein (PMID 23743330)
- lycium barbarum polysaccharide inhibits the reaction [Sodium Hydroxide results in increased expression of COL1A2 protein] (PMID 38202631)
- lycium barbarum polysaccharide inhibits the reaction [Sodium Hydroxide results in increased expression of COL3A1 protein] (PMID 38202631)
- lycium barbarum polysaccharide inhibits the reaction [[nonylphenol co-treated with octylphenol] results in decreased phosphorylation of CREB1 protein] (PMID 38642822)
- lycium barbarum polysaccharide inhibits the reaction [2,4-Dichlorophenoxyacetic Acid results in increased expression of FADD protein] (PMID 36214342)
- lycium barbarum polysaccharide inhibits the reaction [2,4-Dichlorophenoxyacetic Acid results in increased expression of FAS protein] (PMID 36214342)
- lycium barbarum polysaccharide inhibits the reaction [2,4-Dichlorophenoxyacetic Acid results in increased expression of FASLG protein] (PMID 36214342)
- lycium barbarum polysaccharide inhibits the reaction [Sodium Hydroxide results in increased expression of FN1 protein] (PMID 38202631)
- lycium barbarum polysaccharide inhibits the reaction [[nonylphenol co-treated with octylphenol] results in decreased expression of HTR6 protein] (PMID 38642822)
- lycium barbarum polysaccharide inhibits the reaction [2,4-Dichlorophenoxyacetic Acid results in increased expression of IL18 mRNA] (PMID 34464015)
- lycium barbarum polysaccharide inhibits the reaction [2,4-Dichlorophenoxyacetic Acid results in increased expression of IL18 protein] (PMID 34464015)
- lycium barbarum polysaccharide inhibits the reaction [2,4-Dichlorophenoxyacetic Acid results in increased expression of IL1B mRNA] (PMID 34464015)
- lycium barbarum polysaccharide inhibits the reaction [2,4-Dichlorophenoxyacetic Acid results in increased expression of IL1B protein] (PMID 34464015)
- lycium barbarum polysaccharide inhibits the reaction [Sodium Hydroxide results in increased expression of JUN mRNA] (PMID 38202631)
- lycium barbarum polysaccharide inhibits the reaction [[nonylphenol co-treated with octylphenol] results in decreased expression of MAOA protein] (PMID 38642822)
- lycium barbarum polysaccharide inhibits the reaction [2,4-Dichlorophenoxyacetic Acid results in decreased expression of MAP1LC3B mRNA] (PMID 34464015)
- lycium barbarum polysaccharide inhibits the reaction [[nonylphenol co-treated with octylphenol] results in increased phosphorylation of MAPK11 protein] (PMID 38642822)
- lycium barbarum polysaccharide inhibits the reaction [[nonylphenol co-treated with octylphenol] results in increased phosphorylation of MAPK12 protein] (PMID 38642822)
- lycium barbarum polysaccharide inhibits the reaction [[nonylphenol co-treated with octylphenol] results in increased phosphorylation of MAPK13 protein] (PMID 38642822)
- lycium barbarum polysaccharide inhibits the reaction [[nonylphenol co-treated with octylphenol] results in increased phosphorylation of MAPK14 protein] (PMID 38642822)
- lycium barbarum polysaccharide inhibits the reaction [Sodium Hydroxide results in increased expression of MMP9 mRNA] (PMID 38202631)
- lycium barbarum polysaccharide inhibits the reaction [2,4-Dichlorophenoxyacetic Acid results in increased expression of NLRP3 mRNA] (PMID 34464015)
- lycium barbarum polysaccharide inhibits the reaction [2,4-Dichlorophenoxyacetic Acid results in increased expression of NLRP3 protein] (PMID 34464015)
- lycium barbarum polysaccharide inhibits the reaction [[nonylphenol co-treated with octylphenol] results in decreased phosphorylation of NTRK2 protein] (PMID 38642822)
- lycium barbarum polysaccharide inhibits the reaction [2,4-Dichlorophenoxyacetic Acid results in increased expression of PYCARD protein] (PMID 34464015)
- lycium barbarum polysaccharide inhibits the reaction [[nonylphenol co-treated with octylphenol] results in decreased expression of SIRT1 protein] (PMID 38642822)
- lycium barbarum polysaccharide inhibits the reaction [[nonylphenol co-treated with octylphenol] results in decreased expression of SOD1 protein] (PMID 38642822)
- lycium barbarum polysaccharide inhibits the reaction [2,4-Dichlorophenoxyacetic Acid results in increased expression of SQSTM1 mRNA] (PMID 34464015)
- lycium barbarum polysaccharide inhibits the reaction [2,4-Dichlorophenoxyacetic Acid results in increased expression of SQSTM1 protein] (PMID 34464015)
- lycium barbarum polysaccharide inhibits the reaction [2,4-Dichlorophenoxyacetic Acid results in increased expression of TNF protein] (PMID 34464015)

Effects on cell and tissue processes:
- lycium barbarum polysaccharide inhibits the reaction [2,4-Dichlorophenoxyacetic Acid results in increased apoptotic chromosome condensation], in CA3 Region, Hippocampal, Neurons (PMID 34464015)
- lycium barbarum polysaccharide inhibits the reaction [[nonylphenol co-treated with octylphenol] results in decreased cell redox homeostasis], in PC12 Cells (PMID 38642822)
- lycium barbarum polysaccharide inhibits the reaction [2,4-Dichlorophenoxyacetic Acid results in increased lipid oxidation], in Serum (PMID 34464015, 36214342)
- lycium barbarum polysaccharide inhibits the reaction [[2,4-Dichlorophenoxyacetic Acid results in increased lipid oxidation] which results in increased abundance of Malondialdehyde], in Serum (PMID 34464015, 36214342)
- lycium barbarum polysaccharide inhibits the reaction [2,4-Dichlorophenoxyacetic Acid results in increased negative regulation of glutathione peroxidase activity], in Serum (PMID 34464015, 36214342)
- lycium barbarum polysaccharide inhibits the reaction [2,4-Dichlorophenoxyacetic Acid results in increased negative regulation of organ growth], in Brain (PMID 34464015)
- lycium barbarum polysaccharide inhibits the reaction [2,4-Dichlorophenoxyacetic Acid results in increased negative regulation of superoxide dismutase activity], in Serum (PMID 34464015, 36214342)
- lycium barbarum polysaccharide inhibits the reaction [2,4-Dichlorophenoxyacetic Acid results in increased positive regulation of apoptotic process], in Testis (PMID 36214342)
- lycium barbarum polysaccharide inhibits the reaction [2,4-Dichlorophenoxyacetic Acid results in increased positive regulation of apoptotic process], in Epididymis (PMID 36214342)
- lycium barbarum polysaccharide inhibits the reaction [Sodium Hydroxide results in increased positive regulation of apoptotic process], in Cornea (PMID 38202631)
- lycium barbarum polysaccharide inhibits the reaction [2,4-Dichlorophenoxyacetic Acid results in increased positive regulation of microglial cell activation], in CA3 Region, Hippocampal (PMID 34464015)
- lycium barbarum polysaccharide inhibits the reaction [2,4-Dichlorophenoxyacetic Acid results in increased positive regulation of neuron death], in CA3 Region, Hippocampal, Pyramidal Cells (PMID 34464015)
- lycium barbarum polysaccharide inhibits the reaction [[nonylphenol co-treated with octylphenol] results in increased positive regulation of reactive oxygen species biosynthetic process], in PC12 Cells (PMID 38642822)
- lycium barbarum polysaccharide affects the reaction [[nonylphenol co-treated with octylphenol] results in increased positive regulation of serotonin secretion], in PC12 Cells (PMID 38642822)
- lycium barbarum polysaccharide inhibits the reaction [2,4-Dichlorophenoxyacetic Acid results in decreased protein lipidation involved in autophagosome assembly], in CA3 Region, Hippocampal (PMID 34464015)
- lycium barbarum polysaccharide results in decreased response to herbicide, in Testis (PMID 36214342)
- [lycium barbarum polysaccharide results in decreased response to herbicide] which results in decreased susceptibility to 2,4-Dichlorophenoxyacetic Acid, in Testis (PMID 36214342)
